Reaction: hydrogencarbonate (MNXM1094693) [side 1] + taurocholate (MNXM1104296) [side 2] + Glutathionyl-leuc4 (MNXM162246) [side 1] = hydrogencarbonate (MNXM1094693) [side 2] + taurocholate (MNXM1104296) [side 1] + Glutathionyl-leuc4 (MNXM162246) [side 2]
Mass and charge balanced. Transport between compartments.

The same reaction in each source database:
- BiGG: Taurocholic acid C26H45NO7S [cytosol] + Bicarbonate [extracellular] + Glutathionyl-leuc4 [extracellular] = Bicarbonate [cytosol] + Taurocholic acid C26H45NO7S [extracellular] + Glutathionyl-leuc4 [cytosol]

Names: Resistance-Nodulation-Cell Division (RND)
EC numbers: 2.A.60.1.14
Source identifiers: BiGG r2160
MetaNetX MNXR106057
